ceramide phosphoethanolamine biosynthesis

Organisms with evidence: Drosophila melanogaster
Source: MetaCyc

Identifier: PWY-7404
Synonyms: sphingoethanolamine biosynthesis
Pathway class: Sphingolipid Biosynthesis
Expected taxonomic range: Mollusca; Cnidaria; Arthropoda

Steps:
1. a sphingosine ceramide + CDP-ethanolamine => a sphingoethanolamine + CMP + H+ (EC 2.7.8.v; RXN-15020)
   enzyme: CDP-ethanolamine:ceramide ethanolamine phosphotransferase [Drosophila melanogaster], encoded by CG4585; cofactors: Mn2+; located in Golgi lumen

Genes (1): CG4585
